Left side:
- butanoyl-CoA [butyryl-CoA(4−)]: CHEBI:57371; formula C25H38N7O17P3S, charge -4; SMILES CCCC(=O)SCCNC(=O)CCNC(=O)[C@H](O)C(C)(C)COP(=O)([O-])OP(=O)([O-])OC[C@H]1O[C@@H](n2cnc3c(N)ncnc32)[C@H](O)[C@@H]1OP(=O)([O-])[O-]
- O2 [dioxygen]: CHEBI:15379; formula O2, charge 0; SMILES O=O
Right side:
- (2E)-butenoyl-CoA [crotonoyl-CoA(4−)]: CHEBI:57332; formula C25H36N7O17P3S, charge -4; SMILES C/C=C/C(=O)SCCNC(=O)CCNC(=O)[C@H](O)C(C)(C)COP(=O)([O-])OP(=O)([O-])OC[C@H]1O[C@@H](n2cnc3c(N)ncnc32)[C@H](O)[C@@H]1OP(=O)([O-])[O-]
- H2O2 [hydrogen peroxide]: CHEBI:16240; formula H2O2, charge 0; SMILES OO
Reaction SMILES (left to right): CCCC(=O)SCCNC(=O)CCNC(=O)[C@H](O)C(C)(C)COP(=O)([O-])OP(=O)([O-])OC[C@H]1O[C@@H](N2C=NC3=C2N=CN=C3N)[C@H](O)[C@@H]1OP(=O)([O-])[O-].O=O>>C/C=C/C(=O)SCCNC(=O)CCNC(=O)[C@H](O)C(C)(C)COP(=O)([O-])OP(=O)([O-])OC[C@H]1O[C@@H](N2C=NC3=C2N=CN=C3N)[C@H](O)[C@@H]1OP(=O)([O-])[O-].[H]OO[H]
Status: approved, chemically balanced.

Enzymes curated in Swiss-Prot (1 proteins, 1 organisms):
- Arabidopsis thaliana (Mouse-ear cress): ACX4, Acyl-coenzyme A oxidase 4, peroxisomal (Q96329; physiological direction left-to-right; experimental; PMID:10212254)

Literature: PMID:1400324, PMID:10212254

These participants make up RHEA:41964: butanoyl-CoA + O2 = (2E)-butenoyl-CoA + H2O2
Gene Ontology function: GO:0120522 short-chain fatty acyl-CoA oxidase activity
Specific form of: butanoyl-CoA + A = (2E)-butenoyl-CoA + AH2 (RHEA:25164); a short-chain 2,3-saturated fatty acyl-CoA + O2 = a short-chain (2E)-enoyl-CoA + H2O2 (RHEA:78859)
